Pathway figure: Networks generated by Ingenuity Pathway Analysis of the expression signature
Paper: Connectivity Map Analysis of Nonsense-Mediated Decay–Positive BMPR2-Related Hereditary Pulmonary Arterial Hypertension Provides Insights into Disease Penetrance. Charles Flynn, et al. Am J Respir Cell Mol Biol. 2012 Jul;47(1):20-27. PMC3402799, F2
Possible Homo sapiens genes, matched automatically to the figure's text: CPLX2, DNAJC5, RNF40, SV2B, MAP2K2, SLC6A1, ABCC9, KCNJ15, HTT, VAMP1, ST8SIA3, IL6, VAPB, SLC6A9, SYT3, CLCN3, ANPEP, ASGR1, TNF, SLC26A6, SLC17A1, PDZK1, NAALADL1, SLK, SLC22A4, PDZK1IP1, SSTR5, PTGER2, PTGER4, BMP8B, SSTR2, ACVR1B, ABL1, CORT, CYP19A1, SSTR3, HSPA1B, SMAD2, AMH, NAGK, CRTC2, GPR176, DACH1, IRAK2, TJP2, YWHAQ, SMAD9, CUL5, DAPK1, SQSTM1, GABRR2, ASB2

Caption: Networks generated by Ingenuity Pathway Analysis of the expression signature. A network is a graphical representation of the molecular relationships between genes and gene products. Genes or gene products are represented as nodes, and the biological relationship between two nodes is represented as an edge (line). Red and green nodes represent genes positively and negatively correlated genes with the phenotypic categories in the signature, respectively. Solid lines represent protein–protein interactions; dashed lines represent regulatory relationships. All lines are supported by at least one reference from the literature, from a textbook, or from canonical information stored in the Ingenuity Pathways Knowledge Base.
